Signalling family: Adhesion GPCR
Organism: Homo sapiens
Source: ICELLNET v2

Ligand -> receptor pairs (+ joins subunits):
1. ADCYAP1 -> ADCYAP1R1 (PMID 10100920, 8703026, 10583729, 16930633, 11931347, 8253796)
2. SDC1 -> ADGRA2 (PMID 30477585)
3. SDC2 -> ADGRA2 (PMID 30477585)
4. RTN4R -> ADGRB1 (PMID 30477585)
5. RTN4RL1 -> ADGRB1 (PMID 30477585)
6. RTN4RL2 -> ADGRB1 (PMID 30477585)
7. TAX1BP3 -> ADGRB2 (PMID 21787750)
8. C1QL1 -> ADGRB3 (PMID 21262840, 28968187)
9. C1QL2 -> ADGRB3 (PMID 21262840, 28968187)
10. C1QL3 -> ADGRB3 (PMID 21262840, 28968187)
11. C1QL4 -> ADGRB3 (PMID 21262840, 28968187)
12. LPAR1 -> ADGRE5 (PMID 21978933)
13. THY1 -> ADGRE5 (PMID 22210915)
14. TGM2 -> ADGRG1 (PMID 28968187, 16757564)
15. PRNP -> ADGRG6 (PMID 28968187, 27501152)
16. SHANK1 -> ADGRL1 (PMID 10958799)
17. SHANK2 -> ADGRL1 (PMID 10964907)
18. FLRT1 -> ADGRL1 (PMID 22405201)
19. FLRT2 -> ADGRL1 (PMID 22405201)
20. TENM1 -> ADGRL1 (PMID 24273166)
21. TENM3 -> ADGRL1 (PMID 30477585)
22. TENM4 -> ADGRL1 (PMID 30477585)
23. TENM2 -> ADGRL1 (PMID 21724987, 24273166)
24. FLRT3 -> ADGRL1 (PMID 22405201, 30477585)
25. NRXN1 -> ADGRL1 (PMID 28968187, 22262843)
26. NRXN2 -> ADGRL1 (PMID 28968187, 22262843)
27. NRXN3 -> ADGRL1 (PMID 28968187, 22262843)
28. FLRT3 -> ADGRL2 (PMID 24273166)
29. TENM1 -> ADGRL2 (PMID 24273166)
30. TENM2 -> ADGRL2 (PMID 24273166)
31. TENM3 -> ADGRL2 (PMID 24273166)
32. TENM4 -> ADGRL2 (PMID 24273166)
33. FLRT1 -> ADGRL3 (PMID 22405201)
34. TENM1 -> ADGRL3 (PMID 24273166)
35. TENM2 -> ADGRL3 (PMID 24273166)
36. TENM3 -> ADGRL3 (PMID 24273166)
37. TENM4 -> ADGRL3 (PMID 24273166)
38. FLRT2 -> ADGRL3 (PMID 22405201, 30477585)
39. FLRT3 -> ADGRL3 (PMID 22405201, 30477585)

Ligand-side genes: ADCYAP1 (Pituitary adenylate cyclase-activating polypeptide); C1QL1 (C1q-related factor); C1QL2 (Complement C1q-like protein 2); C1QL3 (Complement C1q-like protein 3); C1QL4 (Complement C1q-like protein 4); FLRT1 (Leucine-rich repeat transmembrane protein FLRT1); FLRT2 (Leucine-rich repeat transmembrane protein FLRT2); FLRT3 (Leucine-rich repeat transmembrane protein FLRT3); LPAR1 (Lysophosphatidic acid receptor 1); NRXN1 (Neurexin-1); NRXN2 (Neurexin-2); NRXN3 (Neurexin-3); PRNP (Alternative prion protein); RTN4R (Reticulon-4 receptor); RTN4RL1 (Reticulon-4 receptor-like 1); RTN4RL2 (Reticulon-4 receptor-like 2); SDC1 (Syndecan-1); SDC2 (Syndecan-2); SHANK1 (SH3 and multiple ankyrin repeat domains protein 1); SHANK2 (SH3 and multiple ankyrin repeat domains protein 2); TAX1BP3 (Tax1-binding protein 3); TENM1 (Teneurin-1); TENM2 (Teneurin-2); TENM3 (Teneurin-3); TENM4 (Teneurin-4); TGM2 (Protein-glutamine gamma-glutamyltransferase 2); THY1 (Thy-1 membrane glycoprotein)
Receptor genes: ADCYAP1R1 (Pituitary adenylate cyclase-activating polypeptide type I receptor); ADGRA2 (Adhesion G protein-coupled receptor A2); ADGRB1 (Adhesion G protein-coupled receptor B1); ADGRB2 (Adhesion G protein-coupled receptor B2); ADGRB3 (Adhesion G protein-coupled receptor B3); ADGRE5 (Adhesion G protein-coupled receptor E5); ADGRG1 (Adhesion G protein-coupled receptor G1); ADGRG6 (Adhesion G protein-coupled receptor G6); ADGRL1 (Adhesion G protein-coupled receptor L1); ADGRL2 (Adhesion G protein-coupled receptor L2); ADGRL3 (Adhesion G protein-coupled receptor L3)